# zinc finger protein 830
KEGG ortholog K13104
Symbol: ZNF830, CCDC16

## Functional classification
- KEGG Orthology (KO) > Brite Hierarchies > Protein families: genetic information processing > Spliceosome
- Spliceosome > Complex B > U4/U6.U5 tri-snRNP components > U4/U6.U5 tri-snRNP related factors
- Spliceosome > Complex C > U4/U6.U5 tri-snRNP components > U4/U6.U5 tri-SnRNP related factors

## Genes in model organisms
- Homo sapiens (human): ZNF830
- Mus musculus (house mouse): Zfp830
- Drosophila melanogaster (fruit fly): CG11839
- Caenorhabditis elegans (nematode): sel-13
- Arabidopsis thaliana (thale cress): AT3G02860
- Rattus norvegicus (rat): Zfp830
- Danio rerio (zebrafish): znf830
- Oryza sativa japonica (Japanese rice): 4339195

## References
- Artus J et al. Impaired mitotic progression and preimplantation lethality in mice lacking OMCG1, a new evolutionarily conserved nuclear protein. Mol Cell Biol 25:6289-302 (2005) doi:10.1128/MCB.25.14.6289-6302.2005
